Paper: PMC5338425
Pathway figure: Model illustrating how Hippo pathway regulates JNK-dependent cell invasion
